Lipopolysaccharide export system ATP-binding protein lptB (lptB, PA4461)

Organism: Pseudomonas aeruginosa PAO1
Location: Cytoplasm. Cell inner membrane; Peripheral membrane protein; Cytoplasmic side
General function: Involved in nucleotide binding
Specific function: Part of the ABC transporter complex lptBFG involved in the translocation of lipopolysaccharide (LPS) from the inner membrane to the outer membrane. Probably responsible for energy coupling to the transport system

Metabolites:
4-Amino-4-deoxy-L-arabinose modified core oligosaccharide lipid A; Adenosine triphosphate; ADP; Hydrogen ion; KDO(2)-lipid IV(A); KDO2-Lipid A; Phosphate; Phosphoethanolamine KDO(2)-lipid (A); Water

Gene Ontology:
Function: adenyl nucleotide binding; adenyl ribonucleotide binding; ATP binding; ATPase activity; binding; catalytic activity; hydrolase activity; hydrolase activity, acting on acid anhydrides; hydrolase activity, acting on acid anhydrides, in phosphorus-containing anhydrides; nucleoside binding; nucleoside-triphosphatase activity; nucleotide binding; purine nucleoside binding; pyrophosphatase activity